# Eukaryotic RPB7/RPC8 RNA polymerase subunit
Organism: Homo sapiens
Source: UniProt family, family

Members (2):
- POLR2G, POLR3H